# IclR family transcriptional regulator, mhp operon transcriptional activator
KEGG ortholog K05818
Symbol: mhpR

## Functional classification
KEGG Orthology (KO) > Brite Hierarchies > Protein families: genetic information processing > Transcription factors
Transcription factors > Prokaryotic type > Helix-turn-helix > IclR family

## Genes in model organisms
Escherichia coli K-12 MG1655: mhpR

## Cross-references
COG: COG1414

## References
Ferrandez A et al. Genetic characterization and expression in heterologous hosts of the 3-(3-hydroxyphenyl)propionate catabolic pathway of Escherichia coli K-12. J Bacteriol 179:2573-81 (1997) PMID:9098055
